EDRF1 (Homo sapiens): relations recorded in Comparative Toxicogenomics Database

EDRF1 is affected by 2-palmitoylglycerol [PMID 37199045]; Arsenic Trioxide [PMID 27829220]; Resveratrol [PMID 17257620]; acrolein [PMID 32699268]; aflatoxin B1 [PMID 30157460]; all-trans-retinoic acid [PMID 15498508]; alpha-pinene [PMID 32699268]; benzo[a]pyrene [PMID 27901495]; benzo[a]pyrene diol epoxide I [PMID 19150397, 26238291]; copper(II) sulfate [PMID 19549813]; daidzein [PMID 27424125]; daidzein 7-O-beta-D-glucoside [PMID 27424125]; disodium selenite [PMID 18175754]; formaldehyde [PMID 20655997]; genistein [PMID 27424125]; genistein 7-O-beta-D-glucoside [PMID 27424125]; glycitein [PMID 27424125]; glycitin [PMID 27424125]; ozone [PMID 32699268]; paracetamol [PMID 21420995]; sunitinib [PMID 31533062]; tamibarotene [PMID 15498508]; temozolomide [PMID 31758290]; torcetrapib [PMID 23228038]; valproic acid [PMID 23179753].
EDRF1 is affected by volatile organic compound [PMID 32699268].